EC 1.14.13.187: L-evernosamine nitrososynthase (BRENDA)
Synonyms: DnmZ, nitrososynthase, ORF36
MetaCyc pathways: dTDP-beta-L-evernitrose biosynthesis

Protein in Micromonospora carbonacea: studied in [Hu 2008]; evdC (B5APQ9) (var. africana) [Vey 2010]
Reaction and mechanism in Micromonospora carbonacea: dTDP-beta-L-evernosamine + 2 NADPH + 2 H+ + 2 O2 = dTDP-2,3,6-trideoxy-3-C-methyl-4-O-methyl-3-nitroso-beta-L-arabino-hexopyranose + 2 NADP+ + 3 H2O ((overall reaction)) [Hu 2008]; dTDP-beta-L-evernosamine + NADPH + H+ + O2 = dTDP-N-hydroxy-beta-L-evernosamine + NADP+ + H2O ((1a)) [Hu 2008]; dTDP-N-hydroxy-beta-L-evernosamine + NADPH + H+ + O2 = dTDP-2,3,6-trideoxy-3-C-methyl-4-O-methyl-3-nitroso-beta-L-arabino-hexopyranose + NADP+ + 2 H2O ((1b)) [Hu 2008]
Natural substrates and products in Micromonospora carbonacea: dTDP-beta-L-evernosamine + 2 NADPH + 2 H+ + 2 O2 -> dTDP-2,3,6-trideoxy-3-C-methyl-4-O-methyl-3-nitroso-beta-L-arabino-hexopyranose + 2 NADP+ + 3 H2O (overall reaction, dTDP-beta-L-evernosamine i.e. dTDP-3-amino-2,3,6-trideoxy-3-C-methyl-4-O-methyl-beta-L-arabino-hexopyranose. The nitroso group is probably spontaneously oxidized to a nitro group giving dTDP-beta-L-evernitrose, which is involved in the biosynthesis of the antibiotic everninomycin) [Hu 2008]
Substrates and products in Micromonospora carbonacea: dTDP-beta-L-evernosamine + NADPH + H+ + O2 -> dTDP-N-hydroxy-beta-L-evernosamine + NADP+ + H2O (dTDP-beta-L-evernosamine i.e. dTDP-3-amino-2,3,6-trideoxy-3-C-methyl-4-O-methyl-beta-L-arabino-hexopyranose) [Hu 2008]; dTDP-N-hydroxy-beta-L-evernosamine + NADPH + H+ + O2 -> dTDP-2,3,6-trideoxy-3-C-methyl-4-O-methyl-3-nitroso-beta-L-arabino-hexopyranose + NADP+ + 2 H2O (dTDP-beta-L-evernosamine i.e. dTDP-3-amino-2,3,6-trideoxy-3-C-methyl-4-O-methyl-beta-L-arabino-hexopyranose) [Hu 2008]; TDP-L-epi-vancosamine + 2 NADPH + 2 H+ + 2 O2 -> ? + 2 NADP+ + 3 H2O (analog of TDP-L-evernitrosamine. Molecular oxygen, rather than oxygen from water, is incorporated into intermediates and products) [Vey 2010]
Cofactors in Micromonospora carbonacea: FAD (required) [Hu 2008]; NADPH [Hu 2008]; FAD (either FAD or FMN can be used) [Vey 2010]; FMN (either FAD or FMN can be used) [Vey 2010]
Crystal structure in Micromonospora carbonacea: to 3.15 A resolution. Tetrameric enzyme that shares a fold with acyl-CoA dehydrogenases and class D flavin-containing monooxygenases, including the nitrososynthase KijD3Enzym displays an unusually open active site. Modeling of FAD and TDP-L-evernosamine into the active site [Vey 2010]
Names used in Micromonospora carbonacea: ORF36 [Vey 2010]

Protein in Streptomyces peucetius: dnmZ (O33706) [Al-Mestarihi 2013]; dnmZ (A0A0R4I990) [Sartor 2015]
Reaction and mechanism in Streptomyces peucetius: dTDP-beta-L-evernosamine + 2 NADPH + 2 H+ + 2 O2 = dTDP-2,3,6-trideoxy-3-C-methyl-4-O-methyl-3-nitroso-beta-L-arabino-hexopyranose + 2 NADP+ + 3 H2O (reaction mechanism, overview. Once formed, the product undergoes retro oxime-aldol cleavage at the C3'-C40'bond before incorporation into baumycin) [Sartor 2015]
Natural substrates and products in Streptomyces peucetius: dTDP-beta-L-evernosamine + 2 NADPH + 2 H+ + 2 O2 -> dTDP-2,3,6-trideoxy-3-C-methyl-4-O-methyl-3-nitroso-beta-L-arabino-hexopyranose + 2 NADP+ + 3 H2O (overall reaction) [Sartor 2015]
Substrates and products in Streptomyces peucetius: TDP-L-epi-vancosamine + 2 NADPH + 2 H+ + 2 O2 -> ? + 2 NADP+ + 3 H2O (product: the enzyme catalyzes oxidation of TDP-L-epi-vancosamine to its vicinal hydroxy nitroso congener triggers C-C bond cleavage. The overall rearrangement of the hydroxy nitroso sugar to the aldehyde-oxime product is formally that of a retro oxime-aldol transformation) [Al-Mestarihi 2013]; thymine is recognized by interactions between the C4 carbonyl O atom and Arg332, and between both N3 and the C4 carbonyl O atom and a water molecule that hydrogen-bonds to the backbone carbonyl of Ala322. The ribose 3' hydroxyl group is hydrogen-bonded by Glu117, which is suitably positioned to form a salt bridge with Arg243. The dTDP diphosphate makes no apparent interactions with the protein [Sartor 2015]
Cofactors in Streptomyces peucetius: FMN (the predicted flavin-binding site is formed by residues emanating from all three DnmZ domains and the loop connecting alpha8 and alpha9 from a neighboring chain. Numerous nonpolar amino-acid side chains form a hydrophobic pocket that can accommodate the dimethylbenzene portion of the flavin cofactor. A hydrogen-bonding network including Ser174, Ser223, Ser225 and Trp215 holds the protein surface in the correct conformation to allow hydrogenbonding interactions with the flavin isoalloxazine, including a hydrogen bond between the flavin N5 atom and Ser174. This interaction is conserved in the flavin monooxygenases and is thought to play a role in stabilizing the hydroperoxyflavin intermediate) [Sartor 2015]; NADPH [Sartor 2015]
Function in Streptomyces peucetius: metabolism (in the anthracycline biosynthetic pathway, the enzyme's specific role involves the synthesis of the seven-carbon acetal moiety attached to C4 of l-daunosamine observed in the anthracycline baumycin) [Sartor 2015]; enzyme structure and active site structure analysis, overview [Sartor 2015]; physiological function (DnmZ is an N-hydroxylating flavin monooxygenase and a nitrososynthase that catalyzes the oxidation of the exocyclic amine of the sugar nucleotide dTDP-L-epi-vancosamine to its nitroso form. Its specific role in the anthracycline biosynthetic pathway involves the synthesis of the seven-carbon acetal moiety attached to C4 of l-daunosamine observed in the anthracycline baumycin) [Sartor 2015]
Subunits in Streptomyces peucetius: enzyme DnmZ adopts a tetrameric ACAD quaternary fold. The site of catalysis, where the substrate deoxy amino sugar and flavin isoalloxazine come into contact, is centrally located, it is located directly adjacent to a loop containing two tandem cis-peptide bonds (residues His387-Tyr389) that connects helices alpha9 and alpha10. The cis-peptide loop is a unique feature of the nitrososynthases [Sartor 2015]; tetramer (dTDP-DnmZ tetramer, crystal structure analysis) [Sartor 2015]
Crystal structure in Streptomyces peucetius: purified enzyme, hanging drop vapor diffusion method, mixing of 0.001 ml protein solution containing 6 mg/ml of protein DnmZ with 0.001 ml crystallization solution containing 0.05 M glycine pH 9.5, 0.2 M ammonium sulfate, 10% w/v, and PEG 4000, and equilibration against 0.75 ml crystallization solution, 26°C, X-ray diffraction structure determination and analysis at 2.74-3.0 A resolution, molecular replacement using crystal structure PDB ID 3mxl as search model. Cocrystallization of DnmZ complexed with dTDP-L-epi-vancosamine, FAD, FMN or combinations of the amino sugar and flavin are unsuccessful [Sartor 2015]
Names used in Streptomyces peucetius: DnmZ [Al-Mestarihi 2013, Sartor 2015]

Protein in Micromonospora carbonacea var. africana: studied in [Hu 2008]
Natural substrates and products in Micromonospora carbonacea var. africana: dTDP-beta-L-evernosamine + 2 NADPH + 2 H+ + 2 O2 -> dTDP-2,3,6-trideoxy-3-C-methyl-4-O-methyl-3-nitroso-beta-L-arabino-hexopyranose + 2 NADP+ + 3 H2O (overall reaction, dTDP-beta-L-evernosamine i.e. dTDP-3-amino-2,3,6-trideoxy-3-C-methyl-4-O-methyl-beta-L-arabino-hexopyranose. The nitroso group is probably spontaneously oxidized to a nitro group giving dTDP-beta-L-evernitrose, which is involved in the biosynthesis of the antibiotic everninomycin) [Hu 2008]
Substrates and products in Micromonospora carbonacea var. africana: dTDP-beta-L-evernosamine + NADPH + H+ + O2 -> dTDP-N-hydroxy-beta-L-evernosamine + NADP+ + H2O (dTDP-beta-L-evernosamine i.e. dTDP-3-amino-2,3,6-trideoxy-3-C-methyl-4-O-methyl-beta-L-arabino-hexopyranose) [Hu 2008]; dTDP-N-hydroxy-beta-L-evernosamine + NADPH + H+ + O2 -> dTDP-2,3,6-trideoxy-3-C-methyl-4-O-methyl-3-nitroso-beta-L-arabino-hexopyranose + NADP+ + 2 H2O (dTDP-beta-L-evernosamine i.e. dTDP-3-amino-2,3,6-trideoxy-3-C-methyl-4-O-methyl-beta-L-arabino-hexopyranose) [Hu 2008]

Protein in Micromonospora sp.: evdC (B5APQ9) [Li 2013]
Substrates and products in Micromonospora sp.: TDP-L-epi-vancosamine + 2 NADPH + 2 H+ + 2 O2 -> ? + 2 NADP+ + 3 H2O (enzyme catalyzes a two-step-oxidation. For the second oxidation step, three elementary catalytic steps are found, i.e. a hydroxylation step, a hydrogen back-transfer step and a hydroxyl group elimination step. The hydroxylation step is the rate-determining step with an energy barrier of 26.3 kcal/mol. An oxygen atom from the coenzyme FADHOOH is inserted into the product. Groups Gly132/Ala133/Leu134, Met375/Gln376 and a water fence play a key role in facilitating the rate-determining step. Residues Leu160, Val161 and Ser162 are critical to suppress the rate-determining step) [Li 2013]
Cofactors in Micromonospora sp.: FAD (residues L160 ans F374 are involved in binding) [Li 2013]
Names used in Micromonospora sp.: nitrososynthase [Li 2013]

Protein in Micromonospora carbonacea ATCC 39149: evdC (B5APQ9) (var. africana) [Vey 2010]
Substrates and products in Micromonospora carbonacea ATCC 39149: TDP-L-epi-vancosamine + 2 NADPH + 2 H+ + 2 O2 -> ? + 2 NADP+ + 3 H2O (analog of TDP-L-evernitrosamine. Molecular oxygen, rather than oxygen from water, is incorporated into intermediates and products) [Vey 2010]

Protein in Micromonospora sp. ATCC 39149: evdC (B5APQ9) [Li 2013]
Substrates and products in Micromonospora sp. ATCC 39149: TDP-L-epi-vancosamine + 2 NADPH + 2 H+ + 2 O2 -> ? + 2 NADP+ + 3 H2O (enzyme catalyzes a two-step-oxidation. For the second oxidation step, three elementary catalytic steps are found, i.e. a hydroxylation step, a hydrogen back-transfer step and a hydroxyl group elimination step. The hydroxylation step is the rate-determining step with an energy barrier of 26.3 kcal/mol. An oxygen atom from the coenzyme FADHOOH is inserted into the product. Groups Gly132/Ala133/Leu134, Met375/Gln376 and a water fence play a key role in facilitating the rate-determining step. Residues Leu160, Val161 and Ser162 are critical to suppress the rate-determining step) [Li 2013]

References:
[Hu 2008] Hu, Y.; Al-Mestarihi, A.; Grimes, C.L.; Kahne, D.; Bachmann, B.O. A unifying nitrososynthase involved in nitrosugar biosynthesis (2008), J. Am. Chem. Soc., 130, 15756-15757.
[Vey 2010] Vey, J.; Al-Mestarihi, A.; Hu, Y.; Funk, M.; Bachmann, B.; Iverson, T. Structure and mechanism of ORF36, an amino sugar oxidizing enzyme in everninomicin biosynthesis (2010), Biochemistry, 49, 9306-9317.
[Al-Mestarihi 2013] Al-Mestarihi, A.; Romo, A.; Liu, H.; Bachmann, B. Nitrososynthase-triggered oxidative carbon-carbon bond cleavage in baumycin biosynthesis (2013), J. Am. Chem. Soc., 135, 11457-11460.
[Li 2013] Li, Y.; Ding, L.; Zhang, Q.; Wang, W. MD and QM/MM study on catalytic mechanism of a FAD-dependent enzyme ORF36: For nitro sugar biosynthesis (2013), J. Mol. Graph. Model., 44, 9-16.
[Sartor 2015] Sartor, L.; Ibarra, C.; Al-Mestarihi, A.; Bachmann, B.O.; Vey, J.L. Structure of DnmZ, a nitrososynthase in the Streptomyces peucetius anthracycline biosynthetic pathway (2015), Acta Crystallogr. Sect. F, 71, 1205-1214 .